Organism: Nitratidesulfovibrio vulgaris (strain DP4) (Desulfovibrio vulgaris)

Member: Lipoprotein signal peptidase, gene lspA (Dvul_1239), UniProt A1VCU2, EC 3.4.23.36
  Release of signal peptides from bacterial membrane prolipoproteins. Hydrolyzes -Xaa-Yaa-Zaa-|-(S,diacylglyceryl)Cys-, in which Xaa is hydrophobic (preferably Leu), and Yaa (Ala or Ser) and Zaa (Gly or Ala) have small, neutral side chains.
  Location: Cell inner membrane; Multi-pass membrane protein
  Evidence for the pathway: by sequence model

Pathway: lipoprotein biosynthesis (signal peptide cleavage) (protein modification) in Nitratidesulfovibrio vulgaris (strain DP4) (Desulfovibrio vulgaris).
